Relations of Homo sapiens EFL1P1 in Comparative Toxicogenomics Database, through Pathway Commons

EFL1P1 is affected by aflatoxin B1 [PMID 30157460]; cisplatin [PMID 27594783]; methylisothiazolinone [PMID 31629900].